# immR regulon

Organism: Bacillus subtilis subsp. subtilis str. 168
Source: Abasy Atlas

Repressed targets (19):
- yddA (BSU04900), hypothetical protein: weak evidence
- ydcO (BSU04840), hypothetical protein: weak evidence
- yddE (BSU04940), hypothetical protein: weak evidence
- ydzL (BSU04839), hypothetical protein: weak evidence
- yddB (BSU04910), hypothetical protein: weak evidence
- nicK (BSU04870), ICEBs1 mobile element: DNA relaxase: weak evidence
- yddJ (BSU04990), hypothetical protein: weak evidence
- xis (BSU04830), ICEBs1 mobile element: excisionase: weak evidence
- new_535832_536095: weak evidence
- yddI (BSU04980), hypothetical protein: weak evidence
- yddH (BSU04970), endopeptidase YddH: weak evidence
- yddG (BSU04960), membrane protein: weak evidence
- yddF (BSU04950), hypothetical protein: weak evidence
- ydcT (BSU04890), hypothetical protein: weak evidence
- yddD (BSU04930), hypothetical protein: weak evidence
- yddC (BSU04920), hypothetical protein: weak evidence
- ydcS (BSU04880), hypothetical protein: weak evidence
- ydcP (BSU04850), hypothetical protein: weak evidence
- ydcQ (BSU04860), Ftsk domain-containing protein YdcQ: weak evidence

Regulator gene: BSU04820, ICEBs1 mobile element: transcriptional regulator (Xre family)
